MNXR183282: reaction in the MetaNetX namespace

Reaction: AH2 + all-trans-beta-carotene + O2 = A + beta-carotene 15,15' epoxide + H2O
Not balanced or not checked.
Compounds:
- AH2 (MNXM1102421; seedM:cpd11610)
- all-trans-beta-carotene (MNXM1108250; chebi:17579), C40H56, charge 0, SMILES CC1=C(/C=C/C(C)=C/C=C/C(C)=C/C=C/C=C(C)/C=C/C=C(C)/C=C/C2=C(C)CCCC2(C)C)C(C)(C)CCC1
- O2 (MNXM735438; chebi:15379), O2, charge 0, SMILES O=O
- A (MNXM35; chebi:13193), H4*, charge 0, SMILES [H][*]([H])([H])[H]
- beta-carotene 15,15' epoxide (MNXM97059; chebi:67227), C40H56O, charge 0, SMILES CC1=C(/C=C/C(C)=C/C=C/C(C)=C/C2OC2/C=C(C)/C=C/C=C(C)/C=C/C2=C(C)CCCC2(C)C)C(C)(C)CCC1
- H2O (WATER; mnx:WATER), H2O, charge 0, SMILES [H]O[H]

The same reaction in each source database:
- ModelSEED rxn39996: O2 + beta-Carotene + AH2 = H2O + A + beta-carotene 15,15' epoxide
